A KEGG ortholog group

Reactions catalysed:
- ATP + D-Tagatose <=> ADP + D-Tagatose 6-phosphate (R02927)

Pathways:
- Galactose metabolism (map00052)
- Metabolic pathways (map01100)

Functional classification:
- Enzymes > 2. Transferases > 2.7  Transferring phosphorus-containing groups > 2.7.1  Phosphotransferases with an alcohol group as acceptor > 2.7.1.101  this ortholog

Name of this ortholog: tagatose kinase
KEGG ortholog K21621
Symbol: fk
EC: 2.7.1.101

Cross-references:
- COG: COG0524
- GO: 0050317

References:
- Wichelecki DJ et al. ATP-binding Cassette (ABC) Transport System Solute-binding Protein-guided Identification of Novel d-Altritol and Galactitol Catabolic Pathways in Agrobacterium tumefaciens C58. J Biol Chem 290:28963-76 (2015) doi:10.1074/jbc.M115.686857
